MNXR155781: Acyl-CoA:glycerone-phosphate O-acyltransferase

Reaction: Glycerone phosphate L major + 100 CoA = 8 Alpha Linoyl CoA n C1839 12 15CoA + 8 Gamma Linoyl CoA n C1836 9 12CoA + 29 Linoleoyl CoA n C1829 12CoA + 33 Oleoyl CoA n C1819CoA + 3 tetradecanoyl-CoA + 9 hexadecanoyl-CoA + 10 Stearyl CoA n C180CoA + 100 dihydroxyacetone phosphate
Not balanced or not checked.
Compounds:
- Glycerone phosphate L major (MNXM1091647; biggM:1agly3p_LM)
- CoA (MNXM727276; chebi:57287), C21H32N7O16P3S, charge -4, SMILES CC(C)(COP(=O)([O-])OP(=O)([O-])OC[C@H]1O[C@@H](N2C=NC3=C2N=CN=C3N)[C@H](O)[C@@H]1OP(=O)([O-])[O-])[C@@H](O)C(=O)NCCC(=O)NCCS
- Alpha Linoyl CoA n C1839 12 15CoA (MNXM1092551; biggM:alincoa)
- Gamma Linoyl CoA n C1836 9 12CoA (MNXM1093045; biggM:glincoa)
- Linoleoyl CoA n C1829 12CoA (MNXM1093275; biggM:lincoa)
- Oleoyl CoA n C1819CoA (MNXM1093493; biggM:olcoa)
- tetradecanoyl-CoA (MNXM1104283; chebi:57385), C35H58N7O17P3S, charge -4, SMILES CCCCCCCCCCCCCC(=O)SCCNC(=O)CCNC(=O)[C@H](O)C(C)(C)COP(=O)([O-])OP(=O)([O-])OC[C@H]1O[C@@H](N2C=NC3=C2N=CN=C3N)[C@H](O)[C@@H]1OP(=O)([O-])[O-]
- hexadecanoyl-CoA (MNXM1106160; chebi:57379), C37H62N7O17P3S, charge -4, SMILES CCCCCCCCCCCCCCCC(=O)SCCNC(=O)CCNC(=O)[C@H](O)C(C)(C)COP(=O)([O-])OP(=O)([O-])OC[C@H]1O[C@@H](N2C=NC3=C2N=CN=C3N)[C@H](O)[C@@H]1OP(=O)([O-])[O-]
- Stearyl CoA n C180CoA (MNXM733343; biggM:strcoa)
- dihydroxyacetone phosphate (MNXM77; chebi:57642), C3H5O6P, charge -2, SMILES O=C(CO)COP(=O)([O-])[O-]

The same reaction in each source database:
- BiGG DHAPAx_LM (Acyl-CoA:glycerone-phosphate O-acyltransferase): Coenzyme A + 0.01 Glycerone phosphate  L major  C2070H3562O700P100 = 0.09 Palmitoyl-CoA (n-C16:0CoA) + 0.03 Tetradecanoyl-CoA (n-C14:0CoA) + Dihydroxyacetone phosphate + 0.08 Alpha Linoyl CoA  n C1839 12 15CoA  C39H60N7O17P3S + 0.08 Gamma Linoyl CoA  n C1836 9 12CoA  C39H60N7O17P3S + 0.29 Linoleoyl CoA  n C1829 12CoA  C39H62N7O17P3S + 0.33 Oleoyl CoA  n C1819CoA  C39H64N7O17P3S + 0.1 Stearyl CoA  n C180CoA  C39H66N7O17P3S
